UBA6: pathway-derived functional interactions
Reactome functional interaction network. Organism: Homo sapiens.

UBA6 acts on and is acted on by [catalysis, same complex, shared input] RPS27A, UBA52, UBB, UBC.
UBA6 is functionally linked, without direction, to [shared input] UBE2D1, UBE2D2, UBE2E3, UBE2G2, UBE2L3, UBE2S, UBE2Z.